thiazole component of thiamine diphosphate biosynthesis III

Source: MetaCyc pathway diagram

Identifier: PWY-6909

Processes:
1. NAD+ + gly + a [protein]-L-cysteine => nicotinamide + 3 H2O + 2 H+ + ADP-5-ethyl-4-methylthiazole-2-carboxylate + a [protein]-2-aminoprop-2-enoate
   catalysed by: THI4; thiazole synthase
2. ADP-5-ethyl-4-methylthiazole-2-carboxylate + H2O => AMP + 4-methyl-5-(2-phosphooxyethyl)thiazole + H+ + CO2
   catalysed by: THI4; thiazole synthase
